CDKN2s (cyclin-dependent kinase inhibitor type 2)
Signalling relations curated in SPIKE. Organism: Homo sapiens.
The encoded proteins functions as a cell growth regulator that controls cell cycle. (imainly nhibits CDK4)

- Family with members: CDKN2A, CDKN2B, CDKN2C, CDKN2D